Rosnilimab (USAN)
KEGG drug D12223

[Properties]
* Formula: C6534H10006N1714O2026S42
* Exact mass: 146242.0901
* Mol weight: 146332.43
* Type: Peptide Monoclonal antibody
* Sequence: (Heavy chain) QVQLVQSGSE LKKPGASVKV SCKASNYTFT DYSMHWVRQA PGQGLEWMGW INIETYYPTY ADQFKGRFAF SLDTSVSTAY LQISSLKAED TAVYYCARDY YGRFYYAMDY WGQGTTVTVS SASTKGPSVF PLAPSSKSTS GGTAALGCLV KDYFPEPVTV SWNSGALTSG VHTFPAVLQS SGLYSLSSVV TVPSSSLGTQ TYICNVNHKP SNTKVDKKVE PKSCDKTHTC PPCPAPELLG GPSVFLFPPK PKDTLMISRT PEVTCVVVDV SHEDPEVKFN WYVDGVEVHN AKTKPREEQY NSTYRVVSVL TVLHQDWLNG KEYKCKVSNK ALPAPIEKTI SKAKGQPREP QVYTLPPSRD ELTKNQVSLT CLVKGFYPSD IAVEWESNGQ PENNYKTTPP VLDSDGSFFL YSKLTVDKSR WQQGNVFSCS VMHEALHNHY TQKSLSLSPG (Light chain) EIVLTQSPAT LSLSPGERAT LSCTASSSVS SSYFHWYQQK PGQAPRLLIY STSNLASGIP ARFSGSGSGT DFTLTISRLE PEDFAVYYCH QYHRSPLTFG GGTKVEIKRT VAAPSVFIFP PSDEQLKSGT ASVVCLLNNF YPREAKVQWK VDNALQSGNS QESVTEQDSK DSTYSLSSTL TLSKADYEKH KVYACEVTHQ GLSSPVTKSF NRGEC (Disulfide bridge: H22-H96, H148-H204, H224-L215, H230-H'230, H233-H'233, H265-H325, H371-H429, H'22-H'96, H'148-H'204, H'224-L'215, H'265-H'325, H'371-H'429, L23-L89, L135-L195, L'23-L'89, L'135-L'195)

[Efficacy]
* Autoimmune disease treatment, Immune checkpoint inhibitor

[Targets]
* PDCD1 (PD1, CD279)

[Pathways of the targets]
* Cell adhesion molecules (hsa04514)
* T cell receptor signaling pathway (hsa04660)

[Classification]
* Target-based classification of drugs > Cell surface molecules and ligands > Other cell surface molecules > Immune checkpoints > PDCD1 (PD1, CD279)

[Comment]
* Treatment of alopecia areata

[Cross-references]
* CAS: 2412764-40-8
* PubChem: 497620636
